# The Bacillus thuringiensis Vegetative Insecticidal Protein-3 (Vip3) Family (TC 1.C.105)

Transporter Classification Database family. Class 1: Channels/Pores; subclass 1.C: Pore-Forming Toxins (Proteins and Peptides). Superfamily: RTX-toxin Superfamily.

Bacillus thuringiensis is an entomopathogenic bacterium producing parasporal proteinaceous insecticidal crystal inclusions during sporulation. Many strains are capable of also expressing other insecticidal proteins called Vip during the vegetative growing phase. Vip3A proteins have activity against certain Lepidoptera species through a unique mechanism of action which emphasized their possible use in resistance management strategies against resistant pests. Thirteen vip3Aa genes were identified in strains belonging to 10 different B. thuringiensis serovars. Three intra-subclass variants of vip3Aa genes could be differentiated (Sauka et al. 2012). This is the first report where variants of a single subclass of insecticidal genes were distinguished following PCR-RFLP.

The entomopathogenic bacterium, B. thuringiensis, produces parasporal crystalline inclusions during sporulation containing insecticidal proteins such as Cry and Cyt proteins [Sauka and Benintende, 2008], but many strains also produce other kinds of insecticidal proteins during the vegetative growing phase that do not form crystals and these are called Vip (vegetative insecticidal proteins) [Estruch et al., 1996]. This type of proteins include Vip1, Vip2 and Vip3. Vip1 (TC#1.C.42) and Vip2 are the components of binary toxins that have coleopteran specificity, whereas Vip3 proteins have activity against a wide variety of lepidopteran pests [Estruch et al., 1996; Warren, 1997]. To date, these three groups of Vip proteins can also be classified into 9 subgroups, 27 classes and 92 subclasses according to their amino acid sequence similarity (http://www.lifesci.sussex.ac.uk/home/Neil_Crickmore/Bt/vip.html).

Among these proteins, Vip3A do not share homology with other known proteins and act against lepidopteran larvae through a unique mechanism of action [Bhalla et al., 2005; Estruch et al., 1996; Lee et al. 2003, 2006]. These proteins act by binding to specific receptors, different when compared to that of Cry, located in the midgut epithelium of susceptible insect species. Then, cation-specific pores are formed that disrupt ion flow in the midgut, causing paralysis and death [Lee et al., 2006].